if
Organism: Drosophila melanogaster
Protein name: Integrin alpha-PS2

Ligands in cell-cell communication lists:
1. Tig (Tiggrin): listed by FlyPhoneDB, FlyPhoneDB2; other; high rank; annotation
2. BthD (Selenoprotein BthD): listed by FlyPhoneDB2; other; low rank; prediction
3. CG7432: listed by FlyPhoneDB2; other; moderate rank; prediction
4. CadN2 (Putative neural-cadherin 2): listed by FlyPhoneDB2; other; moderate rank; prediction
5. Diedel (Protein Diedel): listed by FlyPhoneDB2; other; high rank; annotation
6. Dsp1 (High mobility group protein DSP1): listed by FlyPhoneDB2; other; moderate rank; prediction
7. Ilp3 (Insulin-like peptide 3): listed by FlyPhoneDB2; other; moderate rank; prediction
8. Ilp5 (Insulin-like peptide 5): listed by FlyPhoneDB2; other; moderate rank; prediction
9. Ilp7 (Insulin-like peptide 7): listed by FlyPhoneDB2; other; low rank; prediction
10. Spn38F: listed by FlyPhoneDB2; other; moderate rank; prediction
11. Spn43Aa: listed by FlyPhoneDB2; other; moderate rank; prediction
12. Spn55B: listed by FlyPhoneDB2; other; moderate rank; prediction
13. bnl: listed by FlyPhoneDB2; other; moderate rank; prediction
14. mmd: listed by FlyPhoneDB2; other; moderate rank; prediction
15. sca (Protein scabrous): listed by FlyPhoneDB2; other; moderate rank; prediction
16. slow: listed by FlyPhoneDB2; other; moderate rank; prediction